pathway: Drug metabolism - cytochrome P450

ModelSEED model template for microbial. Each reaction is followed by the functional roles that bring it into a model.

UDPglucuronate + Codeine <=> UDP + H+ + Codeine-6-glucuronide (rxn11789; conditional)
UDPglucuronate + Morphine <=> UDP + H+ + Morphine-3-glucuronide (rxn11790; conditional)
UDPglucuronate + Morphine <=> UDP + H+ + Morphine-6-glucuronide (rxn11791; conditional)
NADPH + O2 + Tamoxifen <=> H2O + NADP + Tamoxifen N-oxide (rxn11794; conditional)
NADPH + O2 + H+ + Tamoxifen <=> H2O + NADP + Hydroxytamoxifen (rxn11795; conditional)
  requires: unspecific monooxygenase (EC 1.14.14.1)
NADPH + O2 + H+ + N-Desmethyltamoxifen <=> H2O + NADP + Endoxifen (rxn11798; conditional)
  requires: unspecific monooxygenase (EC 1.14.14.1)
NADPH + O2 + H+ + Tamoxifen <=> H2O + NADP + alpha-Hydroxytamoxifen (rxn11799; conditional)
  requires: unspecific monooxygenase (EC 1.14.14.1)
NADPH + O2 + H+ + N-Desmethyltamoxifen <=> H2O + NADP + alpha-Hydroxy-N-desmethyltamoxifen (rxn11802; conditional)
  requires: unspecific monooxygenase (EC 1.14.14.1)
NADPH + O2 + H+ + Cyclophosphamide anhydrous <=> H2O + NADP + 4-Hydroxycyclophosphamide (rxn11803; conditional)
  requires: unspecific monooxygenase (EC 1.14.14.1)
4-Hydroxycyclophosphamide <=> Aldophosphamide (rxn11806; gapfilling)
Aldophosphamide <=> H+ + Propenal + Phosphamide mustard (rxn11807; gapfilling)
NADPH + O2 + H+ + Ifosfamide <=> H2O + NADP + 4-Hydroxyifosfamide (rxn11813; conditional)
  requires: unspecific monooxygenase (EC 1.14.14.1)
4-Hydroxyifosfamide <=> Aldoifosfamide (rxn11816; gapfilling)
Aldoifosfamide <=> H+ + Propenal + Isophosphamide mustard (rxn11817; gapfilling)
NADPH + O2 + H+ + Lidocaine <=> H2O + NADP + 3-Hydroxylidocaine (rxn11822; conditional)
  requires: unspecific monooxygenase (EC 1.14.14.1)
H2O + Lidocaine <=> H+ + 2,6-DMA + N,N-Diethylglycine (rxn11828; conditional)
H2O + Monoethylglycinexylidide <=> H+ + 2,6-DMA + N-Ethylglycine (rxn12033; conditional)
NADPH + O2 + H+ + Felbamate <=> H2O + NADP + p-Hydroxyfelbamate (rxn11831; conditional)
  requires: unspecific monooxygenase (EC 1.14.14.1)
NADPH + O2 + H+ + Felbamate <=> H2O + NADP + 2-Hydroxyfelbamate (rxn11832; conditional)
  requires: unspecific monooxygenase (EC 1.14.14.1)
3-Carbamoyl-2-phenylpropionaldehyde <=> 4-Hydroxy-5-phenyltetrahydro-1,3-oxazin-2-one (rxn11837; gapfilling)
H2O + NAD + 3-Carbamoyl-2-phenylpropionaldehyde <=> NADH + 2 H+ + 3-Carbamoyl-2-phenylpropionic acid (rxn11835; conditional)
H2O + 5-Phenyl-1,3-oxazinane-2,4-dione <=> H+ + 3-Carbamoyl-2-phenylpropionic acid (rxn12037; gapfilling)
NAD + 4-Hydroxy-5-phenyltetrahydro-1,3-oxazin-2-one <=> NADH + H+ + 5-Phenyl-1,3-oxazinane-2,4-dione (rxn11838; conditional)
  requires: alcohol dehydrogenase (EC 1.1.1.1)
NADPH + O2 + H+ + Carbamazepine <=> H2O + NADP + Carbamazepine epoxide (rxn11840; conditional)
  requires: unspecific monooxygenase (EC 1.14.14.1)
NADPH + O2 + H+ + Carbamazepine <=> H2O + NADP + 3-Hydroxycarbamazepine (rxn11841; conditional)
  requires: unspecific monooxygenase (EC 1.14.14.1)
H2O + Carbamazepine epoxide <=> Dihydroxycarbazepine (rxn11842; conditional)
NADPH + O2 + H+ + Valproic acid <=> H2O + NADP + 4-OH-VPA (rxn11852; conditional)
  requires: unspecific monooxygenase (EC 1.14.14.1)
NADPH + O2 + H+ + Valproic acid <=> H2O + NADP + 5-OH-VPA (rxn11853; conditional)
  requires: unspecific monooxygenase (EC 1.14.14.1)
NADPH + O2 + H+ + Valproic acid <=> H2O + NADP + 3-OH-VPA (rxn11854; conditional)
  requires: unspecific monooxygenase (EC 1.14.14.1)
H2O + O2 + Didemethylcitalopram <=> NH3 + H2O2 + Citalopram aldehyde (rxn11875; conditional)
H2O + O2 + Citalopram aldehyde <=> H2O2 + H+ + Citalopram propionic acid (rxn11876; conditional)
  requires: aldehyde oxidase (EC 1.2.3.1)
H2O + H+ + Felbamate <=> CO2 + NH3 + 2-Phenyl-1,3-propanediol monocarbamate (rxn12035; gapfilling)
NAD + 2-Phenyl-1,3-propanediol monocarbamate <=> NADH + H+ + 3-Carbamoyl-2-phenylpropionaldehyde (rxn11834; conditional)
  requires: alcohol dehydrogenase (EC 1.1.1.1)
H2O + O2 + Citalopram <=> H2O2 + (CH3)2NH + Citalopram aldehyde (rxn12038; conditional)
H2O + O2 + Demethylcitalopram <=> H2O2 + Methanamine + Citalopram aldehyde (rxn12039; conditional)
GSH + Aldophosphamide <=> H2O + 4-Glutathionyl cyclophosphamide (rxn11808; conditional)
NADH + H+ + Aldophosphamide <=> NAD + Alcophosphamide (rxn11809; conditional)
  requires: alcohol dehydrogenase (EC 1.1.1.1)
H2O + NAD + Aldophosphamide <=> NADH + 2 H+ + Carboxyphosphamide (rxn11810; conditional)
H2O + NADP + Aldophosphamide <=> NADPH + 2 H+ + Carboxyphosphamide (rxn11811; conditional)